Organism: Aedes aegypti (Yellowfever mosquito) (Culex aegypti)

Member: tRNA (guanine-N(7)-)-methyltransferase, gene AAEL009156, UniProt Q0IEN3, EC 2.1.1.33
  guanosine(46) in tRNA + S-adenosyl-L-methionine = N(7)-methylguanosine(46) in tRNA + S-adenosyl-L-homocysteine [RHEA:42708]
  Location: Nucleus
  Evidence for the pathway: by sequence model
Member: tRNA (guanine-N(7)-)-methyltransferase non-catalytic subunit wuho, gene wuho, UniProt Q17CH9
  Location: Nucleus
  Function: Required for the formation of N(7)-methylguanine at position 46 (m7G46) in tRNA. In the complex, it is required to stabilize and induce conformational changes of the catalytic subunit.
  Evidence for the pathway: by sequence model

Pathway: N(7)-methylguanine-tRNA biosynthesis (trna modification) in Aedes aegypti (Yellowfever mosquito) (Culex aegypti).
